yybP-ykoY regulon
Photorhabdus luminescens subsp. laumondii TTO1, RegPrecise 3

Regulator family: RF00080
Regulog: yybP-ykoY - Enterobacteriales
Regulator type: RNA regulatory element
Size: 2 genes in 2 operons
Method: comparative genomics reconstruction; positions are relative to the first gene's start codon

Regulated operons:
Operon ykoY
  Element: TCACCGCAGCAAAGG... at -241 (score 67.2)
  ykoY (plu3992): Membrane protein TerC, possibly involved in tellurium resistance
Operon COG1971
  Element: TAAATTGTCATGGGG... at -266 (score 27.7)
  COG1971 (plu2701): Putative membrane protein, COG1971
